# dickkopf 3
KEGG ortholog K25493
Symbol: DKK3

Functional classification
KEGG Orthology (KO) > Not Included in Pathway or Brite > Unclassified: signaling and cellular processes > Signaling proteins

Genes in model organisms
Homo sapiens (human): DKK3
Mus musculus (house mouse): Dkk3
Rattus norvegicus (rat): Dkk3
Danio rerio (zebrafish): dkk3b, dkk3a

References
Kobayashi K et al. Reduced expression of the REIC/Dkk-3 gene by promoter-hypermethylation in human tumor cells. Gene 282:151-8 (2002) PMID:11814687
